Glyoxylate cycle in Pinus taeda (Loblolly pine)

Class: Carbohydrate metabolism

Sub-pathway: (S)-malate from isocitrate
Step 1 of 2: Isocitrate lyase, gene ICL 8, UniProt Q43097, EC 4.1.3.1
  D-threo-isocitrate = glyoxylate + succinate [RHEA:13245]
  Cofactors: Mg(2+)
  Location: Glyoxysome
  Function: Involved in storage lipid mobilization during the growth of higher plant seedling.
  Evidence for the pathway: by similarity
